Reaction: 1-Phosphatidyl-1D-myo-inositol 4,5-bisphosphate(16:0/20:5(5Z,8Z,11Z,14Z,17Z)) (MNXM1093649) + H2O (WATER) = 1-Phosphatidyl-1D-myo-inositol 4-phosphate(16:0/20:5(5Z,8Z,11Z,14Z,17Z)) (MNXM1093667) + phosphate (MNXM9)
Not balanced or not checked.
Compounds:
- 1-Phosphatidyl-1D-myo-inositol 4,5-bisphosphate(16:0/20:5(5Z,8Z,11Z,14Z,17Z)) (MNXM1093649; biggM:pail45p160205n3)
- H2O (WATER; mnx:WATER), H2O, charge 0, SMILES [H]O[H]
- 1-Phosphatidyl-1D-myo-inositol 4-phosphate(16:0/20:5(5Z,8Z,11Z,14Z,17Z)) (MNXM1093667; biggM:pail4p160205n3)
- phosphate (MNXM9; chebi:43474), HO4P, charge -2, SMILES [H]OP(=O)([O-])[O-]

The same reaction in each source database:
- BiGG: Phosphate + 1-Phosphatidyl-1D-myo-inositol 4-phosphate(16:0/20:5(5Z,8Z,11Z,14Z,17Z)) = H2O H2O + 1-Phosphatidyl-1D-myo-inositol 4,5-bisphosphate(16:0/20:5(5Z,8Z,11Z,14Z,17Z))

Names: Phosphatidylinositol-4-phosphate 5-phosphatase (16:0/20:5(5Z,8Z,11Z,14Z,17Z))

Source identifiers: BiGG PIP5P_PALM_EPA_c
MetaNetX MNXR160813
